TCEAL1 (transcription elongation factor A like 1)
Homo sapiens, CollecTRI2

Regulator class: candidate transcription cofactor
Content: signed links from curated resources and from text mining of abstracts (ExTRI2); counts in brackets are statements of an increase or a decrease

Activated targets (9):
- RAB18 (RAB18, member RAS oncogene family): ExTRI2; PMID 23471881
- ACTA2 (actin alpha 2, smooth muscle): ExTRI2 (2 up, 0 down); PMID 32649978
- CASP9 (caspase 9): ExTRI2; PMID 32649978
- DES (desmin): ExTRI2; PMID 32649978
- CASP3 (caspase 3): ExTRI2; PMID 32649978
- COL2A1 (collagen type II alpha 1 chain): ExTRI2; PMID 31601652
- CCL2 (C-C motif chemokine ligand 2): ExTRI2; PMID 27650558
- ACAN (aggrecan): ExTRI2; PMID 31601652
- TIMP1 (TIMP metallopeptidase inhibitor 1): ExTRI2; PMID 32649978

Repressed targets (3):
- BDNF (brain derived neurotrophic factor): ExTRI2; PMID 37461488
- MMP13 (matrix metallopeptidase 13): ExTRI2; PMID 26546411
- PCNA (proliferating cell nuclear antigen): ExTRI2; PMID 32186772

Targets with no sign in the literature, given a positive sign by the database's default rules (2):
- CDKN1A (cyclin dependent kinase inhibitor 1A): ExTRI2; PMID 10051408, 16510875
- SOX9 (SRY-box transcription factor 9): ExTRI2; PMID 32186772
